MNXR144678: Peptidoglycan subunit synthesis

Reaction: di-trans,octa-cis-undecaprenyl diphosphate + Peptidoglycan subunit of Escherichia coli = di-trans,octa-cis-undecaprenyl diphospho-[N-acetyl-alpha-D-glucosaminyl-(1->4)]-N-acetyl-alpha-D-muramoyl-L-alanyl-D-glutamyl-meso-2,6-diaminopimeloyl-D-alanyl-D-alanine
Not balanced or not checked.
Compounds:
- di-trans,octa-cis-undecaprenyl diphosphate (MNXM1364683; chebi:58405), C55H89O7P2, charge -3, SMILES CC(C)=CCC/C(C)=C/CC/C(C)=C/CC/C(C)=C\CC/C(C)=C\CC/C(C)=C\CC/C(C)=C\CC/C(C)=C\CC/C(C)=C\CC/C(C)=C\CC/C(C)=C\COP(=O)([O-])OP(=O)([O-])[O-]
- Peptidoglycan subunit of Escherichia coli (MNXM4770; biggM:peptido_EC)
- di-trans,octa-cis-undecaprenyl diphospho-[N-acetyl-alpha-D-glucosaminyl-(1->4)]-N-acetyl-alpha-D-muramoyl-L-alanyl-D-glutamyl-meso-2,6-diaminopimeloyl-D-alanyl-D-alanine (MNXM1370101; chebi:61388), C95H152N8O28P2, charge -4, SMILES CC(=O)N[C@H]1[C@H](O[C@H]2[C@H](O[C@H](C)C(=O)N[C@@H](C)C(=O)N[C@H](CCC(=O)N[C@@H](CCC[C@@H]([NH3+])C(=O)[O-])C(=O)N[C@H](C)C(=O)N[C@H](C)C(=O)[O-])C(=O)[O-])[C@@H](NC(C)=O)[C@@H](OP(=O)([O-])OP(=O)([O-])OC/C=C(/C)CC/C=C(/C)CC/C=C(/C)CC/C=C(/C)CC/C=C(/C)CC/C=C(/C)CC/C=C(/C)CC/C=C(/C)CC/C=C(\C)CC/C=C(\C)CCC=C(C)C)O[C@@H]2CO)O[C@H](CO)[C@@H](O)[C@@H]1O

The same reaction in each source database:
- ModelSEED rxn10076 (Peptidoglycan subunit synthesis; PPTGS; Peptidoglycansubunitsynthesis): Undecaprenyl-diphospho-N-acetylmuramoyl--N-acetylglucosamine-L-ala-D-glu-meso-2-6-diaminopimeloyl-D-ala-D-ala = Bactoprenyl diphosphate + PeptidoglycansubunitofEscherichiacoli
